Pathway: chorismate biosynthesis
Organism: Methanococcus maripaludis (strain DSM 14266 / JCM 13030 / NBRC 101832 / S2 / LL)

Class: Metabolic intermediate biosynthesis

Member: 3-phosphoshikimate 1-carboxyvinyltransferase, gene aroA (MMP1205), UniProt Q6LXY8, EC 2.5.1.19
  3-phosphoshikimate + phosphoenolpyruvate => 5-O-(1-carboxyvinyl)-3-phosphoshikimate + phosphate [RHEA:21256]
  Location: Cytoplasm
  Evidence for the pathway: by sequence model

Sub-pathway: chorismate from D-erythrose 4-phosphate and phosphoenolpyruvate
Step 3 of 7: 3-dehydroquinate dehydratase, gene aroD (MMP1394), UniProt Q6LXF7, EC 4.2.1.10
  3-dehydroquinate = 3-dehydroshikimate + H2O [RHEA:21096]
  Evidence for the pathway: experimental (PMID:15262931)
Step 4 of 7: Shikimate dehydrogenase (NADP(+)), gene aroE (MMP0936), UniProt Q6LYQ2, EC 1.1.1.25
  shikimate + NADP(+) = 3-dehydroshikimate + NADPH + H(+) [RHEA:17737]
  Function: Involved in the biosynthesis of the chorismate, which leads to the biosynthesis of aromatic amino acids. Catalyzes the reversible NADPH linked reduction of 3-dehydroshikimate (DHSA) to yield shikimate (SA).
  Evidence for the pathway: by sequence model
Step 5 of 7: Shikimate kinase, gene aroK (MMP0320), UniProt Q6M0F1, EC 2.7.1.71
  shikimate + ATP = 3-phosphoshikimate + ADP + H(+) [RHEA:13121]
  Location: Cytoplasm
  Evidence for the pathway: by sequence model
Step 7 of 7: Chorismate synthase, gene aroC (MMP1333), UniProt Q6LXL7, EC 4.2.3.5
  5-O-(1-carboxyvinyl)-3-phosphoshikimate = chorismate + phosphate [RHEA:21020]
  Cofactors: FMNH2
  Evidence for the pathway: by sequence model
